sulprostone
Homo sapiens, Comparative Toxicogenomics Database, MeSH C016767

Sulprostone results in increased expression of mRNA:
- EGR1, VEGFC (PMID 20335389)

Sulprostone results in increased expression of protein:
- EGR1, HIF1A (PMID 20335389)

Sulprostone results in increased phosphorylation of protein:
- RPS6 (PMID 20335389)

Interactions in context:
- Pertussis Toxin inhibits the reaction [sulprostone results in increased expression of HIF1A protein] (PMID 20335389)
- Sirolimus inhibits the reaction [sulprostone results in increased expression of HIF1A protein] (PMID 20335389)

Effects on cell and tissue processes:
- sulprostone results in increased histamine secretion mediated by immunoglobulin, in Blood, Mast Cells (PMID 16512814)
